Schematic model of the Wnt/beta-catenin pathway
Alzheimer Disease: Crosstalk between the Canonical Wnt/Beta-Catenin Pathway and PPARs Alpha and Gamma. Alexandre Vallée, et al. Front Neurosci. 2016;10:459. PMC5069291, F1

A schematic model of the Wnt/beta-catenin pathway. In the Wnt “on state” (right part), Wnt binds both Fzd and LRP5/6 receptors to initiate LRP phosphorylation as well as Dsh/Fzd internalization. Dsh membrane translocation leads to dissociation of the axin/APC/GSK-3β complex. Beta-catenin phosphorylation is inhibited and it accumulates in the cytosol. The cytosolic beta-catenin translocates to the nucleus and binds to TCF/LEF factors. This results in the Wnt-responsive gene transcription. In Wnt “off state” (left part), Dsh dissociates from Fzd and Axin. APC and axin complex with GSK-3β. Beta-catenin is phosphorylated, dissociates from GSK-3β, migrates to the cytosol and is destroyed in the proteasome. Abbreviations: APC, adenomatous polyposis coli; Dsh, Disheveled; Fzd, Frizzled; GSK-3β, glycogen synthase kinase-3beta; LRP5/6, low density lipoprotein receptor-related protein 5/6; TCF/LEF, T-cell factor /lymphoid enhancer factor.

Automatic matches of the figure's words to Homo sapiens gene names (unchecked): LRP6, LRP5, APC, GSK3B, CTNNB1
